PDR16 (Phosphatidylinositol transfer protein PDR16, P53860), Saccharomyces cerevisiae S288c
============================================================

Lipid metabolism enzyme curated in SwissLipids (SLP:000000356). Curated reactions: 1.

1. 1,2-diacyl-sn-glycero-3-phospho-1D-myo-inositol => 1,2-diacyl-sn-glycero-3-phospho-1D-myo-inositol (RHEA:38692)